TRNA-queuosine biosynthesis in Streptococcus pneumoniae (strain CGSP14)

Class: tRNA modification

Member: Queuine tRNA-ribosyltransferase, gene tgt (SPCG_2025), UniProt B2IMN3, EC 2.4.2.29
  7-aminomethyl-7-carbaguanine + guanosine(34) in tRNA = 7-aminomethyl-7-carbaguanosine(34) in tRNA + guanine [RHEA:24104]
  Cofactors: Zn(2+)
  Function: Catalyzes the base-exchange of a guanine (G) residue with the queuine precursor 7-aminomethyl-7-deazaguanine (PreQ1) at position 34 (anticodon wobble position) in tRNAs with GU(N) anticodons (tRNA-Asp, -Asn, -His and -Tyr). Catalysis occurs through a double-displacement mechanism. The nucleophile active site attacks the C1' of nucleotide 34 to detach the guanine base from the RNA, forming a covalent enzyme-RNA intermediate. The proton acceptor active site deprotonates the incoming PreQ1, allowing a nucleophilic attack on the C1' of the ribose to form the product. After dissociation, two additional enzymatic reactions on the tRNA convert PreQ1 to queuine (Q), resulting in the hypermodified nucleoside queuosine (7-(((4,5-cis-dihydroxy-2-cyclopenten-1-yl)amino)methyl)-7-deazaguanosine).
  Evidence for the pathway: by sequence model
